rno-miR-181a-5p
Rattus norvegicus, miRTarBase

Content: experimentally tested microRNA to target interactions; genes are those of the organism named

Repressed targets with strong evidence (7):
- Creb1 (cAMP responsive element binding protein 1): Immunofluorescence, Luciferase reporter assay, Microarray, qRT-PCR, Western blot (site UUUCGCGUUAAACUGUGAAUGUC); PMID 23865718
- Gpx1 (glutathione peroxidase 1): In situ hybridization, qRT-PCR, Western blot, Luciferase reporter assay (site TGAATGT); PMID 24683439
- Gria2 (glutamate ionotropic receptor AMPA type subunit 2): Immunohistochemistry, Luciferase reporter assay, Northern blot, qRT-PCR, Western blot (site UGAAUGU); PMID 22144581
- Hk2 (hexokinase 2): Luciferase reporter assay, Western blotting, Immunocytochemistry (ICC); PMID 33523042
- Slc6a2 (solute carrier family 6 member 2): Luciferase reporter assay, qRT-PCR, Western blot; PMID 27501468
- Tgm2 (transglutaminase 2): Luciferase reporter assay, Western blot (site uaUCUCUG-CAUUGUUUGAACUGUc); PMID 25202021
- Tp53 (tumor protein p53): Luciferase reporter assay, Western blot; PMID 27221738
